# ITGA2B-ITGB3-FN1-TGM2 complex

Organism: Homo sapiens
Source: CORUM
Purification: coimmunoprecipitation
Reference: PMID 10684262

The tissue transglutaminase mediates the interaction of integrins with fibronectin, thereby acting as an integrin-associated coreceptor to promote cell adhesion and spreading.

Subunits (4):
- FN1 (fibronectin 1): Fibronectin
- ITGA2B (integrin subunit alpha 2b): Integrin alpha-IIb
- ITGB3 (integrin subunit beta 3): Integrin beta-3
- TGM2 (transglutaminase 2): Protein-glutamine gamma-glutamyltransferase 2

Functions: protein binding; plasma membrane; cell adhesion; integrin-mediated signaling pathway
